SynGO synapse annotation of PDLIM5
Organism: Gallus gallus
Type: Gene Ontology causal activity model
Rationale: Figure S2a: "PDLIM5 is present at presynaptic terminals. Isolated chick ciliary ganglion neuron with its calyx-type presynaptic nerve terminal double stained for SV2 and PDLIM5." Figure S2b: "Characterization of presynaptic membrane fractions. Synaptosomes were isolated by discontinuous sucrose g isolated by discontinuous sucrose gradient radient centrifugation and were centrifugation and were lysed by osmotic shock to generate a presynaptic membrane fraction P2" that was enriched in three presynaptic markers: syntaxin 1, SNAP-25 and synaptotagmin. This fraction was also enriched in PDLIM5.". Experimental description: Supplementary Figure 2 legend: "PDLIM5 is present at presynaptic terminals. Isolated chick ciliary ganglion neuron with its calyx-type presynaptic nerve terminal double stained (Left panel) for SV2 (green) and PDLIM5"

Annotated activities:
1. activity of PDLIM5 [immunodetection assay, microscopy: PMID 19636345]
   occurs in: presynapse (part of calyx of Held) [PMID 19636345]

Gene products: PDLIM5